Garbanzol (cpd06643) in ModelSEED biochemistry

formula C15H12O5, charge 0, mass 272.0; SMILES O=C1c2ccc(O)cc2O[C@H](c2ccc(O)cc2)[C@H]1O; InChIKey VRTGGIJPIYOHGT-LSDHHAIUSA-N

Synonyms: 3,7,4'-Trihydroxyflavanone

KEGG C09751

Formed in:
- O2 + 2-Oxoglutarate + Liquiritigenin => CO2 + Succinate + Garbanzol (rxn07786, EC 1.14.11.9)
- NADP + 5-Deoxyleucopelargonidin <=> NADPH + H+ + Garbanzol (rxn07788, EC 1.1.1.219)
- 5-Deoxyleucopelargonidin => 2 H+ + Garbanzol (rxn07790)
Consumed in:
- NADPH + O2 + H+ + Garbanzol => H2O + NADP + Fustin (rxn07822, EC 1.14.13.21)